Organism: Homo sapiens
Type: enzyme
EC: 2.8.2.-, 2.8.2.17
Location: Golgi apparatus membrane; Single-pass type II membrane protein
General function: Involved in sulfotransferase activity
Specific function: Sulfotransferase that utilizes 3'-phospho-5'-adenylyl sulfate (PAPS) as sulfonate donor to catalyze the transfer of sulfate to position 6 of non-reducing N-acetylglucosamine (GlcNAc) residues. Preferentially acts on mannose-linked GlcNAc. Also able to catalyze the transfer of sulfate to position 6 of the N-acetylgalactosamine (GalNAc) residue of chondroitin. Also acts on core 2 mucin-type oligosaccharide and N-acetyllactosamine oligomer with a lower efficiency. Has weak or no activity toward keratan sulfate and oligosaccharides containing the Galbeta1-4GlcNAc. Catalyzes 6-O-sulfation of beta-benzyl GlcNAc but not alpha- or beta-benzyl GalNAc.
Domains: Sulfotransfer_1 (PF00685)

Associated metabolites:
N-Acetyllactosamine; Keratan; Adenosine 3',5'-diphosphate; Phosphoadenosine phosphosulfate; Chondroitin; Chondroitin 6-sulfate

Pathways:
Glycosaminoglycan biosynthesis - chondroitin sulfate / dermatan sulfate (map00532)

Gene Ontology:
Biological process: chondroitin sulfate biosynthetic process; polysaccharide metabolic process; N-acetylglucosamine metabolic process
Cellular component: integral to membrane; Golgi membrane
Component: organelle membrane; golgi membrane; membrane; cell part
Function: catalytic activity; transferase activity; sulfotransferase activity; transferase activity, transferring sulfur-containing groups
Molecular function: chondroitin 6-sulfotransferase activity; N-acetylglucosamine 6-O-sulfotransferase activity
Process: metabolic process; primary metabolic process; carbohydrate metabolic process

References:
PMID 15489334, PMID 15772651, PMID 16335952, PMID 10913333, PMID 10781596, PMID 10956661

Protein: Carbohydrate sulfotransferase 7 (gene CHST7, UniProt Q9NS84, HMDBP00715, locus Xp11.23); also called C6ST-2, Chondroitin 6-sulfotransferase 2, GST-5, Galactose/N-acetylglucosamine/N-acetylglucosamine 6-O-sulfotransferase 5, GlcNAc6ST-4, Gn6st-4, N-acetylglucosamine 6-O-sulfotransferase 4